Caption: Citrate cycle (TCA Cycle) metabolic pathway from KEGG database (Kanehisa and Goto, ). Each metabolite, represented by the circles, is partitioned in five columns, in which each one represents one of the organs, leaf (L), culm (C), prop root (PR), root (R), and grains (G), from the left to right, as shown in the highlighted node of 2-Oxoglutarate (AKG) at the right of the figure. The color of the columns represents the degree centrality value of that metabolite in the organ network. The values of degree centrality in this figure vary from 0 to 10.9.
Paper: BioNetStat: A Tool for Biological Networks Differential Analysis. Vinícius Carvalho Jardim, et al. Front Genet. 2019;10:594. PMC6598498, F5
Pathway figure: Citrate cycle (TCA Cycle) metabolic pathway from KEGG database (Kanehisa and Goto, )
